Causal activity model. Organism: Mus musculus.

1. activity of Cfap52 [mutant phenotype: PMID 37236356]
   occurs in: sperm midpiece [PMID 37236356]
   is causally upstream of or within spermatid development [mutant phenotype: PMID 37236356]
2. activity of Cfap52 [mutant phenotype: PMID 37236356]
   occurs in: sperm flagellum [PMID 37236356]
   is causally upstream of or within gene expression [mutant phenotype: PMID 37236356]
3. activity of Cfap52 [direct assay: PMID 37236356]
   occurs in: testis [PMID 37236356]
4. activity of Cfap52 [mutant phenotype: PMID 37236356]
   is causally upstream of or within sperm motility [mutant phenotype: PMID 37236356]
5. activity of Cfap52 [mutant phenotype: PMID 37236356]
   is causally upstream of or within single fertilization [mutant phenotype: PMID 37236356]
6. activity of Cfap52 [mutant phenotype: PMID 37236356]
   is causally upstream of or within spermatogenesis [mutant phenotype: PMID 37236356]
7. activity of Cfap52 [mutant phenotype: PMID 37236356]
   is causally upstream of or within microtubule sliding [mutant phenotype: PMID 37236356]
8. protein binding, enabled by Cfap52 [physical interaction: PMID 37236356]
9. protein binding, enabled by Cfap45 [physical interaction: PMID 37236356]

Gene products: Cfap45, Cfap52

Model: Cfap52, Cfap45 mouse PMID:37236356